# UDP-L-Ara4O C-4" transaminase (UDP-4-amino-4-deoxy-L-arabinose--oxoglutarate aminotransferase, arnB, UniProt P77690)

Organism: Escherichia coli K-12
EC: 2.6.1.87

## Function
Involved in transaminase activity. Catalyzes the conversion of UDP-4-keto-arabinose (UDP- Ara4O) to UDP-4-amino-4-deoxy-L-arabinose (UDP-L-Ara4N). The modified arabinose is attached to lipid A and is required for resistance to polymyxin and cationic antimicrobial peptides.

## Reactions catalysed
UDP-β-L-threo-pentapyranos-4-ulose + L-Glutamic acid => Oxoglutaric acid + UDP-4-amino-4-deoxy-β-L-arabinopyranose